Clindamycin (cpd04257) in ModelSEED biochemistry

formula C18H34ClN2O5S, charge 1, mass 424.0; SMILES CCC[C@@H]1C[C@@H](C(=O)NC(C(C)Cl)[C@H]2O[C@H](SC)[C@H](O)[C@@H](O)[C@H]2O)[NH+](C)C1; InChIKey KDLRVYVGXIQJDK-NOWPCOIGSA-O

KEGG C06914; MetaCyc CPD-13892

Formed in:
- H2O [inside] + ATP [inside] + Clindamycin [inside] => ADP [inside] + Phosphate [inside] + H+ [inside] + Clindamycin [outside] (rxn18777, EC 3.6.3.44)